AMP biosynthesis via de novo pathway in Desulforamulus reducens (strain ATCC BAA-1160 / DSM 100696 / MI-1) (Desulfotomaculum reducens)

Class: Purine metabolism

Sub-pathway: AMP from IMP
Step 1 of 2: Adenylosuccinate synthetase, gene purA (Dred_3300), UniProt A4J9P7, EC 6.3.4.4
  IMP + L-aspartate + GTP = N(6)-(1,2-dicarboxyethyl)-AMP + GDP + phosphate + 2 H(+) [RHEA:15753]
  Cofactors: Mg(2+)
  Location: Cytoplasm
  Function: Plays an important role in the de novo pathway of purine nucleotide biosynthesis. Catalyzes the first committed step in the biosynthesis of AMP from IMP.
  Evidence for the pathway: by sequence model
